Equation: adenosylcob(III)inamide phosphate + GTP + H(+) = adenosylcob(III)inamide-GDP + diphosphate
Left side:
- adenosylcob(III)inamide phosphate [adenosylcobinamide phosphate(1−)]: CHEBI:58502; formula C58H83CoN16O14P, charge -1; SMILES CC1=C2N3[C@H]([C@H](CC(N)=O)[C@@]2(C)CCC(=O)NC[C@@H](C)OP(=O)([O-])[O-])[C@]2(C)[N+]4=C(C(C)=C5[N+]6=C(C=C7[N+](=C1[C@@H](CCC(N)=O)C7(C)C)[Co-2]364C[C@H]1O[C@@H](n3cnc4c(N)ncnc43)[C@H](O)[C@@H]1O)[C@@H](CCC(N)=O)[C@]5(C)CC(N)=O)[C@@H](CCC(N)=O)[C@]2(C)CC(N)=O
- GTP [GTP(4−)]: CHEBI:37565; formula C10H12N5O14P3, charge -4; SMILES Nc1nc2c(ncn2[C@@H]2O[C@H](COP(=O)([O-])OP(=O)([O-])OP(=O)([O-])[O-])[C@@H](O)[C@H]2O)c(=O)[nH]1
- H(+) [hydron]: CHEBI:15378; formula H, charge 1; SMILES [H+]
Right side:
- adenosylcob(III)inamide-GDP [adenosylcobinamide guanosyl diphosphate(1−)]: CHEBI:60487; formula C68H95CoN21O21P2, charge -1; SMILES CC1=C2N3[C@H]([C@H](CC(N)=O)[C@@]2(C)CCC(=O)NC[C@@H](C)OP(=O)([O-])OP(=O)([O-])OC[C@H]2O[C@@H](n4cnc5c(=O)[nH]c(N)nc54)[C@H](O)[C@@H]2O)[C@]2(C)[N+]4=C(C(C)=C5[N+]6=C(C=C7[N+](=C1[C@@H](CCC(N)=O)C7(C)C)[Co-2]364C[C@H]1O[C@@H](n3cnc4c(N)ncnc43)[C@H](O)[C@@H]1O)[C@@H](CCC(N)=O)[C@]5(C)CC(N)=O)[C@@H](CCC(N)=O)[C@]2(C)CC(N)=O
- diphosphate [diphosphate(3−)]: CHEBI:33019; formula HO7P2, charge -3; SMILES O=P([O-])([O-])OP(=O)([O-])O
Reaction SMILES (left to right): C/C1=C2/N3[C@H]([C@H](CC(N)=O)[C@@]2(C)CCC(=O)NC[C@@H](C)OP(=O)([O-])[O-])[C@]2(C)/[N+]4=C(C(/C)=C5\[N+]6=C(/C=C7\[N+](=C1[C@@H](CCC(N)=O)C7(C)C)[Co-2]364C[C@H]1O[C@@H](N3/C=N\C4=C3N=CN=C4N)[C@H](O)[C@@H]1O)[C@@H](CCC(N)=O)[C@]5(C)CC(N)=O)\[C@@H](CCC(N)=O)[C@]2(C)CC(N)=O.NC1=NC2=C(N=CN2[C@@H]2O[C@H](COP(=O)([O-])OP(=O)([O-])OP(=O)([O-])[O-])[C@@H](O)[C@H]2O)C(=O)N1.[H+]>>[H][C@@]12[C@H](CC(N)=O)[C@@](C)(CCC(=O)NC[C@@H](C)OP(=O)([O-])OP(=O)([O-])OC[C@H]3O[C@@H](N4C=NC5=C4N=C(N)NC5=O)[C@H](O)[C@@H]3O)/C3=C(\C)C4=[N+]5/C(=C\C6=[N+]7/C(=C(C)\C8=[N+](\[C@]1(C)[C@@](C)(CC(N)=O)[C@@H]8CCC(N)=O)[Co-2]57(C[C@H]1O[C@@H](N5C=NC7=C5N=CN=C7N)[C@H](O)[C@@H]1O)N32)[C@@](C)(CC(N)=O)[C@@H]6CCC(N)=O)C(C)(C)[C@@H]4CCC(N)=O.O=P([O-])([O-])OP(=O)([O-])O
Status: approved, chemically balanced.

Enzymes curated in Swiss-Prot (6 proteins, 6 organisms):
- Methanocaldococcus jannaschii (strain ATCC 43067 / DSM 2661 / JAL-1 / JCM 10045 / NBRC 100440) (Methanococcus jannaschii): cobY (Q58517; experimental; PMID:19489548)
- Salmonella typhimurium (strain LT2 / SGSC1412 / ATCC 700720): cobU (Q05599; experimental; PMID:10869342, PMID:7559521)
- Escherichia coli (strain K12): cobU (P0AE76; by similarity)
- Escherichia coli O157:H7: cobU (P0AE77; by similarity)
- Pseudomonas aeruginosa (strain ATCC 15692 / DSM 22644 / CIP 104116 / JCM 14847 / LMG 12228 / 1C / PRS 101 / PAO1): cobP (Q9I466)
- Sinorhizobium sp: cobP (P29931)

Literature: PMID:12195810, PMID:10869342, PMID:19489548, PMID:10529169, PMID:9601028, PMID:7559521

Enzyme classification: EC 2.7.7.62, adenosylcobinamide-phosphate guanylyltransferase
Gene Ontology function: GO:0008820 cobinamide phosphate guanylyltransferase activity
Cross-references: EcoCyc COBINPGUANYLYLTRANS-RXN; MetaCyc COBINPGUANYLYLTRANS-RXN; KEGG R05222
Rhea entry RHEA:22712.
